Mepce (MGI:MGI:106477)
GO-CAM causal activity model. Organism: Mus musculus.

Annotated activities:
- Mepce acts causally upstream of or within negative regulation of chromatin binding [genetic interaction: PMID 23154982]
- Mepce acts causally upstream of or within negative regulation of transcription by RNA polymerase II [genetic interaction: PMID 23154982]
- Mepce acts causally upstream of or within positive regulation of G1/S transition of mitotic cell cycle [mutant phenotype: PMID 23154982]